2021 Consensus Pathway of the Taiwan Society of Cardiology on Novel Therapy for Type 2 Diabetes
2021 Consensus Pathway of the Taiwan Society of Cardiology on Novel Therapy for Type 2 Diabetes. Chern-En Chiang, et al. JACC Asia. 2021 Sep;1(2):129-146. PMC9627904, F6

Consensus Pathway on Novel Therapy for Type 2 DiabetesSGLT2 inhibitors include those with proven efficacy, including empagliflozin, canagliflozin, and dapagliflozin. GLP-1RAs include those with proven efficacy, including liraglutide, semaglutide, and dulaglutide. ASCVD = atherosclerotic cardiovascular disease; eGFR = estimated glomerular filtration rate (mL/min/1.73 m2); GLP-1 RA = glucagon-like peptide 1 receptor agonist; HF = heart failure; LVEF = left ventricular ejection fraction; PCE = Pooled Cohort Equation; RF = risk factor; SGLT2 i = sodium-glucose cotransporter 2 inhibitor.
